MNXR174233: 1-alkyl-2-acetyl-sn-glycero-3-phosphocholine acetylhydrolase

Reaction: acetate (MNXM26) + 1-Alkyl-sn-glycero-3-phosphocholines (MNXM343311) = Alkyl-acetyl-glycero-phosphocholines (MNXM491190) + H2O (WATER)
Not balanced or not checked.
EC numbers: 3.1.1.47 (1-alkyl-2-acetylglycerophosphocholine esterase)

The same reaction in each source database:
- ModelSEED rxn17775 (1-alkyl-2-acetyl-sn-glycero-3-phosphocholine acetylhydrolase; 1-alkyl-2-acetyl-sn-glycero-3-phosphocholine acetohydrolase; 1-alkyl-2-acetylglycerophosphocholine esterase; 2-acetyl-1-alkylglycerophosphocholine esterase; 3.1.1.47-RXN.c; LDL-PLA(2); LDL-associated phospholipase A2; PAF 2-acylhydrolase; PAF acetylhydrolase; Platelet-activating factor acetylhydrolase; alkylacetyl-GPC:acetylhydrolase): H2O + Alkyl-acetyl-glycero-phosphocholines = Acetate + H+ + 1-Alkyl-sn-glycero-3-phosphocholines
- ModelSEED rxn27549 (Platelet-activating factor acetylhydrolase; 1-alkyl-2-acetyl-sn-glycero-3-phosphocholine acetohydrolase; 1-alkyl-2-acetyl-sn-glycero-3-phosphocholine acetylhydrolase; 1-alkyl-2-acetylglycerophosphocholine esterase; 2-acetyl-1-alkylglycerophosphocholine esterase; 3.1.1.47-RXN.n; LDL-PLA(2); LDL-associated phospholipase A2; PAF 2-acylhydrolase; PAF acetylhydrolase; alkylacetyl-GPC:acetylhydrolase): H2O + Alkyl-acetyl-glycero-phosphocholines = Acetate + H+ + 1-Alkyl-sn-glycero-3-phosphocholines
